Thomas2014 - The effect of aspirin resistance on platelet metabolism (constraint-based modelling) (BioModels MODEL1401290000): Urea cycle/amino group metabolism
Organism: an unnamed organism
7 reactions and 6 genes.

reaction | equation | compartment | EC | gene rule | PMID
ARGN: arginase | L-Arginine cytosol + H2O cytosol => Urea cytosol + Ornithine cytosol | cytosol | 3.5.3.1 | 383 | -
GLYAMDTRc: glycine amidinotransferase (c) | L-Arginine cytosol + Glycine cytosol <=> Ornithine cytosol + Guanidinoacetate cytosol | cytosol | 2.1.4.1 | 2628 | -
GACMTRc: guanidinoacetate N-methyltransferase (c) | Guanidinoacetate cytosol + S-Adenosyl-L-methionine cytosol <=> Creatine cytosol + S-Adenosyl-L-homocysteine cytosol + H+ cytosol | cytosol | 2.1.1.2 | 2593 | -
HCO3Em: HCO3 equilibration reaction | H2O mitochondria + CO2 mitochondria <=> H+ mitochondria + Bicarbonate mitochondria | mitochondrion | 4.2.1.1 | - | -
OCBTm: ornithine carbamoyltransferase, irreversible | Carbamoyl phosphate mitochondria + Ornithine mitochondria => H+ mitochondria + L-Citrulline mitochondria + Phosphate mitochondria | mitochondrion | 2.1.3.3 | 5009 | -
ORNTArm: ornithine transaminase reversible (m) | 2-Oxoglutarate mitochondria + Ornithine mitochondria <=> L-Glutamate mitochondria + L-Glutamate 5-semialdehyde mitochondria | mitochondrion | 2.6.1.13 | 4942 | -
SARDHm: Sarcosine dehydrogenase (m) | Sarcosine mitochondria + 5,6,7,8-Tetrahydrofolate mitochondria + Flavin adenine dinucleotide oxidized mitochondria => 5,10-Methylenetetrahydrofolate mitochondria + Glycine mitochondria + Flavin adenine dinucleotide reduced mitochondria | mitochondrion | - | 1757 | -